SNORA55 (Homo sapiens): relations recorded in Comparative Toxicogenomics Database

SNORA55 is affected by (-)-epigallocatechin 3-gallate [PMID 22079256]; DDT [PMID 25014179]; doxorubicin [PMID 29803840]; potassium chromate [PMID 22079256]; rotenone [PMID 29955902]; sunitinib [PMID 31533062]; valproic acid [PMID 29154799]; versicolorin A [PMID 32106047].